Transport systems of one family in the Transporter Classification Database (α-Type Channels).

The nutrient sensing ion channel protein, GerAA of 482 aas and 6 -terminal TMSs. These 6 TMSs occur in a 2 + 2 + 2 arrangement (Gao et al. 2023).
Example: GerAA of Bacillus subtilis
Substrates: cation
Protein: gerAA (P07868) - Spore germination protein A1 - Bacillus subtilis (strain 168) - 4 TMS - Cell membrane / Multi-pass membrane protein

Germination ion channel protein, GerBA or GerB1, of 483 aas and 6 TMSs.
Example: GerBA of Bacillus subtilis
Substrates: cation
Protein: gerBA (P39569) - Spore germination protein B1 - Bacillus subtilis (strain 168) - 6 TMS - Cell membrane / Multi-pass membrane protein

Spore germination protein of 492 aas and 6 TMSs.
Example: Germination protein of Clostridium aceticum
Substrates: ion, cation
Protein: WP_144414789.1 - spore germination protein - Clostridium aceticum - 6 TMS

Sporulation germination ion channel protein of 571 aas and 6 TMSs.
Example: Ger protein of Anaerobutyricum hallii
Substrates: cation
Protein: WP_117982355.1 - spore germination protein - Anaerobutyricum hallii - 6 TMS

Protein involved in dipicolinic acid release from spores, SpoVAF, of 493 aas with 6 TMSs. See also TC# 9.A.11.1.1 for the complete complex.
Example: SpoVAF of Bacillus subtilis
Substrates: cation
Protein: spoVAF (P31845) - Stage V sporulation protein AF - Bacillus subtilis (strain 168) - 6 TMS - Cell membrane / Multi-pass membrane protein
PMIDs: 8969508, 9384377, 19383706, 7934829, 1368705, 3926949

Together, these records describe The Nutrient-sensing Ion-conducting Pore-forming-GerAA (NIP-GerAA) Family (TC 1.A.134).